Reaction: O-phospho-L-homoserine + L-cysteine methyl ester = S-(L-2-Amino-2-methoxycarbonyl)-L-homocysteine + phosphate
Not balanced or not checked.
Compounds:
- O-phospho-L-homoserine (MNXM1334; chebi:57590), C4H8NO6P, charge -2, SMILES [NH3+][C@@H](CCOP(=O)([O-])[O-])C(=O)[O-]
- L-cysteine methyl ester (MNXM59353; chebi:21266)
- S-(L-2-Amino-2-methoxycarbonyl)-L-homocysteine (MNXM169041; sabiorkM:28613)
- phosphate (MNXM9; chebi:43474), HO4P, charge -2, SMILES [H]OP(=O)([O-])[O-]

The same reaction in each source database:
- SABIO-RK: O-Phospho-L-homoserine + L-Cysteine methylester = Phosphate + S-(L-2-Amino-2-methoxycarbonyl)-L-homocysteine

Names: cystathionine gamma-synthase
EC numbers: 2.5.1.48 (cystathionine gamma-synthase)
Source identifiers: SABIO-RK 13256
MetaNetX MNXR131888
